Organism: Lactobacillaceae
Source: RegPrecise 3
Regulator type: Transcription factor
Regulation mode: repressor
Genomes: Lactobacillus plantarum WCFS1 (4 genes); Lactobacillus sakei subsp. sakei 23K (7 genes); Lactobacillus fermentum IFO 3956 (4 genes); Lactobacillus brevis ATCC 367 (5 genes); Lactobacillus reuteri JCM 1112 (6 genes)
Most common sites: AAGAAAGGGGTTTCAT, TTGAAAGCGTTAACAA, TTGAATACGCTTTCAT, ATGAAAGCGTATTCAA, ATGAAAGGGGTTTCAT, ATGAAAACGCATTCAA

Regulated gene orthologs, most conserved first:
- deoC (Deoxyribose-phosphate aldolase (EC 4.1.2.4)): 5 of 5 genomes (lp_0497, LSA0795, LAF_1740, LVIS_1595, LAR_0105)
- deoR (Deoxynucleoside utilization transcriptional regulator DeoR, SorC family): 4 of 5 genomes (LSA0800, LAF_1739, LVIS_1592, LAR_0109)
- deoB (Phosphopentomutase (EC 5.4.2.7)): 3 of 5 genomes (LSA0796, LVIS_1594, LAR_0106)
- deoD (Purine nucleoside phosphorylase (EC 2.4.2.1)): 3 of 5 genomes (LSA0797, LVIS_1593, LAR_0108)
- pdp (Thymidine phosphorylase): 3 of 5 genomes (LSA0801, LVIS_1591, LAR_0107)
- LAF_1741 (Conserved hypothetical protein): 2 of 5 genomes (lp_0499, LAF_1741)
- rbsK1 (Ribokinase (EC 2.7.1.15)): 2 of 5 genomes (lp_0500, LAF_1742)
- nupC (Pyrimidine-nucleoside Na+(H+) cotransporter): 2 of 5 genomes (LSA0798, LAR_0095)
- lp_0498 (Homolog of fucose/glucose/galactose permeases): 1 of 5 genomes (lp_0498)
- pbuO (Guanine/hypoxanthine permease): 1 of 5 genomes (LSA0799)

Regulog: DeoR - Lactobacillaceae
Biological process: Deoxynucleoside utilization
Effector: Deoxyribose-5-phosphate
Regulator family: SorC
